iota-Carrageenan (cpd28500) in ModelSEED biochemistry

formula C24H32O31R2S4, charge -4; SMILES *O[C@H]1O[C@@H]2CO[C@@H]([C@H]2O[C@@H]2O[C@H](CO)[C@H](OS(=O)(=O)[O-])[C@H](O[C@H]3O[C@@H]4CO[C@@H]([C@H]4O[C@@H]4O[C@H](CO)[C@H](OS(=O)(=O)[O-])[C@H](O*)[C@H]4O)[C@H]3OS(=O)(=O)[O-])[C@H]2O)[C@H]1OS(=O)(=O)[O-]

Synonyms: iota-carrageenose

MetaCyc iota-Carrageenan

Formed in:
- nu-Carrageenan <=> 2 Sulfate + 2 H+ + iota-Carrageenan (rxn21398, EC 2.5.1.-)
Consumed in:
- H2O + iota-Carrageenan <=> iota-neocarratetraose sulfate + iota-neocarrahexaose sulfate (rxn17935, EC 3.2.1.157)